Candidate Homo sapiens genes, from OCR of the figure and alias matching: ADRB2, VASP, MCL1, BAD

Caption: ADRB2 signaling in prostate cancer. (A) epinephrine (Epi) and norepinephrine (NE) from circulation and secreted locally by sympathetic nerves, neurodifferentiated prostate cancer cells and macrophages activate anti-apoptotic signaling in prostate cancer cells and stimulate angiogenesis and invasion; (B) Activation of ADRB2 signaling (that can be inhibited by propranolol) induces phosphorylation of PKA substrates pS133CREB, pS157VASP, p75BAD and increases expression of myeloid cell leukemia 1 (MCL-1). Dephosphorylations of vasodilator-stimulated phosphoprotein (VASP) and cAMP response element binding protein (CREB) reflect inactivation of β-2 adrenergic receptor/cAMP-dependent protein kinase (ADRB2/PKA) signaling pathway by propranolol, whereas decreased levels of MCL-1 and p75BAD predict whether propranolol will sensitize prostate cells to apoptosis.
Paper: ADRB2-Targeting Therapies for Prostate Cancer. George Kulik. Cancers (Basel). 2019 Mar;11(3):358. PMC6468358, F1
Pathway figure: ADRB2 signaling in prostate cancer
